PDR3 (SGD:S000000101)
Organism: Saccharomyces cerevisiae S288C
Type: Gene Ontology causal activity model

Annotated activities:
- PDR3 has DNA-binding transcription activator activity, RNA polymerase II-specific [mutant phenotype: PMID 9428726]
- PDR3 has RNA polymerase II cis-regulatory region sequence-specific DNA binding [direct assay: PMID 8798494]
- PDR3 acts in positive regulation of transcription by RNA polymerase II (part of cellular response to xenobiotic stimulus; input PDR3) [mutant phenotype: PMID 9428726]
- PDR3 acts in positive regulation of transcription by RNA polymerase II (part of cellular response to xenobiotic stimulus; input PDR5) [mutant phenotype: PMID 8798494]
- PDR3 acts in positive regulation of transcription by RNA polymerase II (part of cellular response to xenobiotic stimulus; input PDR15) [mutant phenotype: PMID 9428726]
- PDR3 acts in positive regulation of cellular response to drug [mutant phenotype: PMID 8078477]
- PDR3 acts in positive regulation of cellular response to drug (input SNQ2) [mutant phenotype: PMID 9767597]
- PDR3 has zinc ion binding [automatically integrated combinatorial: PMID 30358795]
Other statements:
- PDR3 (located in cytoplasm) [high throughput direct assay: PMID 11914276]
- PDR3 (located in nucleus) [direct assay: PMID 11136452]